Carotenoid/retinoid oxidoreductase
Organism: Homo sapiens
Source: UniProt family, family

Members (2):
1. PYROXD2, RETSAT